Organism: Mycolicibacterium smegmatis (strain ATCC 700084 / mc(2)155) (Mycobacterium smegmatis)

Sub-pathway: 1-deoxy-D-xylulose 5-phosphate from D-glyceraldehyde 3-phosphate and pyruvate
Step 1 of 1: 1-deoxy-D-xylulose-5-phosphate synthase, gene dxs (MSMEG_2776), UniProt A0QW19, EC 2.2.1.7
  D-glyceraldehyde 3-phosphate + pyruvate + H(+) = 1-deoxy-D-xylulose 5-phosphate + CO2 [RHEA:12605]
  Cofactors: Mg(2+), thiamine diphosphate
  Function: Catalyzes the acyloin condensation reaction between C atoms 2 and 3 of pyruvate and glyceraldehyde 3-phosphate to yield 1-deoxy-D-xylulose-5-phosphate (DXP).
  Evidence for the pathway: by sequence model

Pathway: 1-deoxy-D-xylulose 5-phosphate biosynthesis (metabolic intermediate biosynthesis) in Mycolicibacterium smegmatis (strain ATCC 700084 / mc(2)155) (Mycobacterium smegmatis).
